Pathway: iron-sulfur cluster biosynthesis
Organism: Shewanella baltica (strain OS223)

Class: Cofactor biosynthesis

Member: Cysteine desulfurase IscS, gene iscS (Sbal223_1961), UniProt B8E9D2, EC 2.8.1.7
  (sulfur carrier)-H + L-cysteine = (sulfur carrier)-SH + L-alanine [RHEA:43892]
  Cofactors: pyridoxal 5'-phosphate
  Location: Cytoplasm
  Evidence for the pathway: by sequence model
